# aegA

Organism: Escherichia coli K-12 MG1655
Source: RegulonDB 14.5
Location: 2583546-2585525, reverse strand
Promoter sequences: the transcription start is the capital letter

Genes in order:
1. aegA (b2468): putative oxidoreductase AegA

Transcription units:
- aegA; repressed by CRP-cyclic-AMP. Weak evidence.
